MNXR133198: sphingomyelin phosphodiesterase

Reaction: 1-(5Z,8Z,11Z,14Z-eicosatetraenoyl)-sn-glycero-3-phosphocholine (MNXM167078) + H2O (WATER) = phosphocholine (MNXM229) + 1-eicosanoylglycerol (MNXM62052)
Not balanced or not checked.
Compounds:
- 1-(5Z,8Z,11Z,14Z-eicosatetraenoyl)-sn-glycero-3-phosphocholine (MNXM167078; chebi:74344), C28H50NO7P, charge 0, SMILES CCCCC/C=C\C/C=C\C/C=C\C/C=C\CCCC(=O)OC[C@@H](O)COP(=O)([O-])OCC[N+](C)(C)C
- H2O (WATER; mnx:WATER), H2O, charge 0, SMILES [H]O[H]
- phosphocholine (MNXM229; chebi:295975), C5H13NO4P, charge -1, SMILES C[N+](C)(C)CCOP(=O)([O-])[O-]
- 1-eicosanoylglycerol (MNXM62052; chebi:142495), C23H46O4, charge 0, SMILES CCCCCCCCCCCCCCCCCCCC(=O)OCC(O)CO
EC numbers: 3.1.4.12 (sphingomyelin phosphodiesterase)

The same reaction in each source database:
- SABIO-RK 7111: H2O + Arachidoyllysophosphatidylcholine = Choline phosphate + Monoarachidin
